Pathway figure: Efficient Synthesis of Benzothiazinone Analogues with Activity against Intracellular Mycobacterium tuberculosis
Paper: Efficient Synthesis of Benzothiazinone Analogues with Activity against Intracellular Mycobacterium tuberculosis . Adrian Richter, et al. ChemMedChem. 2022 Mar 18;17(6):e202100733. PMC9303563, SF1

Caption: Overview of synthetic procedures for BTZ preparation. From top to bottom: acylisothiocyanate pathway (A), dithiocarbamate pathway (B), alkylxanthogenate pathway (C) and (D) alkylsulfanyl pathway.
